MNXR113902: (R)-2-hydroxyglutarate:acceptor 2-oxidoreductase

Reaction: (R)-2-hydroxyglutarate + Acceptor = Reduced acceptor + 2-oxoglutarate
Not balanced or not checked.
Compounds:
- (R)-2-hydroxyglutarate (MNXM1094088; chebi:15801), C5H6O5, charge -2, SMILES O=C([O-])CC[C@@H](O)C(=O)[O-]
- Acceptor (MNXM8975; keggC:C00028)
- Reduced acceptor (MNXM1102419; keggC:C00030)
- 2-oxoglutarate (MNXM1368744; chebi:16810), C5H4O5, charge -2, SMILES O=C([O-])CCC(=O)C(=O)[O-]
EC numbers: 1.1.99.39 (D-2-hydroxyglutarate dehydrogenase)

The same reaction in each source database:
- KEGG R10575 ((R)-2-hydroxyglutarate:acceptor 2-oxidoreductase): (R)-2-Hydroxyglutarate + Acceptor <=> 2-Oxoglutarate + Reduced acceptor
